BMS 181101
Rattus norvegicus, Comparative Toxicogenomics Database, MeSH C101699

BMS 181101 binds to protein:
- Htr1b (PMID 11888550)
